MNXR168829: reaction in the MetaNetX namespace

Reaction: (9Z,12Z,15Z)-hexadecatrienoyl-CoA + 2 Fe(III)-[cytochrome b5] + 2 H2O = (9Z,12Z)-hexadecadienoyl-CoA + 2 Fe(II)-[cytochrome b5] + O2
Not balanced or not checked.
Compounds:
- (9Z,12Z,15Z)-hexadecatrienoyl-CoA (MNXM10466; chebi:85914), C37H56N7O17P3S, charge -4, SMILES C=CC/C=C\C/C=C\CCCCCCCC(=O)SCCNC(=O)CCNC(=O)[C@H](O)C(C)(C)COP(=O)([O-])OP(=O)([O-])OC[C@H]1O[C@@H](N2C=NC3=C2N=CN=C3N)[C@H](O)[C@@H]1OP(=O)([O-])[O-]
- Fe(III)-[cytochrome b5] (MNXM1090126; rheaG:10439)
- H2O (WATER; mnx:WATER), H2O, charge 0, SMILES [H]O[H]
- (9Z,12Z)-hexadecadienoyl-CoA (MNXM10467; chebi:76552), C37H58N7O17P3S, charge -4, SMILES CCC/C=C\C/C=C\CCCCCCCC(=O)SCCNC(=O)CCNC(=O)[C@H](O)C(C)(C)COP(=O)([O-])OP(=O)([O-])OC[C@H]1O[C@@H](N2C=NC3=C2N=CN=C3N)[C@H](O)[C@@H]1OP(=O)([O-])[O-]
- Fe(II)-[cytochrome b5] (MNXM1090125; rheaG:10438)
- O2 (MNXM735438; chebi:15379), O2, charge 0, SMILES O=O

The same reaction in each source database:
- Rhea 46232: (9Z,12Z)-hexadecadienoyl-CoA + 2 Fe(II)-[cytochrome b5] + O2 + 2 H(+) = (9Z,12Z,15Z)-hexadecatrienoyl-CoA + 2 Fe(III)-[cytochrome b5] + 2 H2O
